Pathway figure: Expression of genes in central metabolic pathway in wild-type (WT) and engineered M
Paper: Metabolic engineering of the cellulolytic thermophilic fungus Myceliophthora thermophila to produce ethanol from cellobiose. Jinyang Li, et al. Biotechnol Biofuels. 2020;13:23. PMC6995234, F7
Text mining of the figure suggests these Homo sapiens genes: G6PD, RPE, FBP2, FBP1, TK1, GAPDH, PGK2, OGDH, PDC, HLA-DRB1, FH

Caption: Expression of genes in central metabolic pathway in wild-type (WT) and engineered M. thermophila strain JY518. Numbers represent RPKM ratio of JY518 strain to WT strain. Upregulated genes (ratio > 2, P value < 0.05) are shown in red; downregulated genes (ratio < 0.5, P value < 0.05) are shown in green. -, RPKM < 20 both in WT and JY518 strain at 3 day and 5 day of culture. Detailed data are shown in Additional file : Table S8
